AZD0233
Type: synthetic organic

Targets:
CX3CR1 [CX3CR1] (antagonist; pEC50 7.0; human)
CX3CR1 [CX3CR1] (antagonist; pIC50 7.3; human)